SPHK1: innate immunity interactions
Curated in InnateDB. Organism: Homo sapiens.

- Complex of 4 interactors (physical association). coimmunoprecipitation, epithelial cell, embryonic kidney cell line, PMID 24464131